Organism: Homo sapiens
Source: UbiBrowser, known E3 ligase substrates

Substrates (15):
- AGR2 (anterior gradient 2, protein disulphide isomerase family member): PMID 30647455
- ATMIN (ATM interactor): PMID 34321465
- CAPZA1 (capping actin protein of muscle Z-line subunit alpha 1): PMID 33777788
- CDK9 (cyclin dependent kinase 9): PMID 21127351
- CEBPA (CCAAT enhancer binding protein alpha): PMID 33122826
- CTNNB1 (catenin beta 1): PMID 21118991
- HTT (huntingtin): PMID 30038412
- MYC (MYC proto-oncogene, bHLH transcription factor): PMID 32029551
- NR1I2 (nuclear receptor subfamily 1 group I member 2): PMID 24438055
- PAIP2 (poly(A) binding protein interacting protein 2): PMID 16601676
- PCK1 (phosphoenolpyruvate carboxykinase 1): PMID 21726808
- PPP2CA (protein phosphatase 2 catalytic subunit alpha): PMID 31392083
- SOX2 (SRY-box transcription factor 2): PMID 30894683
- TOPBP1 (DNA topoisomerase II binding protein 1): PMID 11714696
- UBR5 (ubiquitin protein ligase E3 component n-recognin 5): PMID 11714696

E3 family: HECT
E3 ubiquitin ligase: UBR5 (ubiquitin protein ligase E3 component n-recognin 5)
